Renin–Angiotensin System in Diabetic Cardiomyopathy: A Narrative Review
The Role of Renin–Angiotensin System in Diabetic Cardiomyopathy: A Narrative Review. João Pedro Thimotheo Batista, et al. Life (Basel). 2023 Jul;13(7):1598. PMC10381689, F1

The RAS effects on the development of diabetic cardiomyopathy. This figure illustrates the effects of the two main regulatory arms of the renin–angiotensin system (RAS) on the development of diabetic cardiomyopathy. In the classic arm of the RAS, angiotensin-converting enzyme (ACE) converts angiotensin I (Ang I) into angiotensin II (Ang II), which activates angiotensin type 1 receptor (AT1). This pathway triggers calcium release and reactive oxygen species production, finally resulting in increased oxidative stress, lipotoxicity, and tissue fibrosis. Opposing these effects, in the protective arm of the RAS, angiotensin-converting enzyme 2 (ACE2) generates angiotensin-(1-7) (Ang-(1-7)) from Ang II. Ang-(1-7) initiates a downstream molecule cascade through Mas receptor activation that increases glucose uptake by cardiomyocytes and upregulates antioxidant molecules. The binding of Ang-(1-7) to the Mas receptor suppresses oxidative stress, inhibits tissue fibrosis, and prevents extensive cardiac remodeling. Abbreviations: NADPH—nicotinamide adenine dinucleotide phosphate hydrogen; PiP2—phosphatidylinositol 4,5-bisphosphate; DAG—diacylglycerol; IP3—inositol trisphosphate; Pi3K—phosphoinositide 3-kinase; ERK1—extracellular signal-regulated kinase 1.
